Transcription factor: FOXO4 (forkhead box O4)
Species: Homo sapiens
Database: OmniPath curated transcription factor targets

Targets, with the resources that list them (11):
- CREB1 (cAMP responsive element binding protein 1): CollecTRI, DoRothEA, ExTRI, TRRUST; PMID 20136501
- PSMD11 (proteasome 26S subunit, non-ATPase 11): CollecTRI, DoRothEA, TRRUST; PMID 22972301
- TNFSF10 (TNF superfamily member 10): CollecTRI, DoRothEA, KEGG, TRRUST; PMID 23630076
- BCL2L11 (BCL2 like 11): CollecTRI, DoRothEA, DoRothEA-A, ExTRI, GEREDB, KEGG, NTNU.Curated, PAZAR, TFe; PMID 15824087, 21858169
- BCL6 (BCL6 transcription repressor): CollecTRI, DoRothEA, DoRothEA-A, ExTRI, KEGG, PAZAR, TFactS, TFe, TRRUST; PMID 11777915, 18648506
- STK11 (serine/threonine kinase 11): DoRothEA, ORegAnno; PMID 22412893
- IGFBP1 (insulin like growth factor binding protein 1): CollecTRI, DoRothEA, DoRothEA-A, GOA, PAZAR, TFe; PMID 10217147, 11689711
- HIF1A (hypoxia inducible factor 1 subunit alpha): CollecTRI, DoRothEA, ExTRI, GEREDB, TRRUST; PMID 12761217, 20136501
- RBL2 (RB transcriptional corepressor like 2): CollecTRI, DoRothEA, DoRothEA-A, KEGG, PAZAR, TFactS, TFe; PMID 11884591
- IDH1 (isocitrate dehydrogenase (NADP(+)) 1): CollecTRI, SIGNOR; PMID 25648147
- SOD2 (superoxide dismutase 2): CollecTRI, DoRothEA, ExTRI, KEGG, TFe, TRRUST; PMID 21536589
